Relations of Homo sapiens 2-methyl-3-oxoacyl-CoA(4-) in HumanCyc, through Pathway Commons
Pathway Commons derived these pairs by rule from the database's reactions. Any PMIDs belong to those reactions, and may not test the pair.

2-methyl-3-oxoacyl-CoA(4-) is used to produce 2,3,4-saturated fatty acyl CoA(4-); propionyl-CoA(4-).
2-methyl-3-oxoacyl-CoA(4-) reacts with coenzyme A(4-).